Xanthosine permease (xapB, b2406, UniProt P45562); also called Xanthosine transporter

Organism: Escherichia coli K-12 MG1655
Location: Cell inner membrane; Multi-pass membrane protein
General function: Involved in nucleoside transmembrane transporter activity
Specific function: Nucleoside transport

Metabolites:
Adenosine; Cytidine; Hydrogen ion; Inosine; Thymidine; Uridine; Xanthosine

Gene Ontology:
Component: cell part; integral to membrane; intrinsic to membrane; membrane part
Function: nucleobase, nucleoside, nucleotide and nucleic acid transmembrane transporter activity; nucleoside transmembrane transporter activity; substrate-specific transmembrane transporter activity; transmembrane transporter activity; transporter activity
Process: establishment of localization; nucleobase, nucleoside, nucleotide and nucleic acid transport; nucleoside transport; transport

References:
PMID 9278503, PMID 15919996, PMID 16738553, PMID 7559336, PMID 9205837